Pathway: N(7)-methylguanine-tRNA biosynthesis
Organism: Chloroflexus aurantiacus (strain ATCC 29364 / DSM 637 / Y-400-fl)

Class: tRNA modification

Member: tRNA (guanine-N(7)-)-methyltransferase, gene trmB (Chy400_3349), UniProt B9LBT1, EC 2.1.1.33
  guanosine(46) in tRNA + S-adenosyl-L-methionine = N(7)-methylguanosine(46) in tRNA + S-adenosyl-L-homocysteine [RHEA:42708]
  Function: Catalyzes the formation of N(7)-methylguanine at position 46 (m7G46) in tRNA.
  Evidence for the pathway: by sequence model
